A KEGG ortholog group

## Reactions catalysed
1-(1-Alkenyl)-sn-glycero-3-phosphoethanolamine + H2O <=> 1-(1-Alkenyl)-sn-glycero-3-phosphate + Ethanolamine (R07388)

## Pathways
Ether lipid metabolism (map00565)
Metabolic pathways (map01100)

## Functional classification
Enzymes > 3. Hydrolases > 3.1  Acting on ester bonds > 3.1.4  Phosphoric-diester hydrolases > 3.1.4.39  alkylglycerophosphoethanolamine phosphodiesterase

The ortholog described above: ectonucleotide pyrophosphatase/phosphodiesterase family member 2
KEGG ortholog K01122
Symbol: ENPP2
EC: 3.1.4.39

## Genes in model organisms
Homo sapiens (human): ENPP2
Mus musculus (house mouse): Enpp2
Rattus norvegicus (rat): Enpp2
Danio rerio (zebrafish): enpp2, enpp2l

## Cross-references
COG: COG2267
GO: 0047391

## References
Giganti A et al. Murine and human autotaxin alpha, beta, and gamma isoforms: gene organization, tissue distribution, and biochemical characterization. J Biol Chem 283:7776-89 (2008) doi:10.1074/jbc.M708705200
